MNXR100564: Hyaluronan exchange

Reaction: Hyaluronan [side 1] = Hyaluronan [side 2]
Mass and charge balanced. Transport between compartments.
EC numbers: 3.2.1.35 (hyaluronoglucosaminidase)

The same reaction in each source database:
- BiGG EX_ha_e (Hyaluronan exchange): Hyaluronan [model boundary] = Hyaluronan [extracellular]
- BiGG HAtly (Hyaluronan transport, extracellular to lysosome): Hyaluronan [lysosome] = Hyaluronan [extracellular]
